methyl 8-formyloctanoate (cpd25864) in ModelSEED biochemistry

formula C10H18O3, charge 0, mass 186.0; SMILES COC(=O)CCCCCCCC=O; InChIKey JMLYDLZRFNYHHO-UHFFFAOYSA-N

Synonyms: methyl 9-oxononanoate; methyl azelaaldehydate

MetaCyc CPD-9840

Formed in:
- H2O + NADP + 3 H+ + 8-Oxogeranial <=> NADPH + methyl 8-formyloctanoate (rxn36642, EC 1.2.1.5)
- H2O + NAD + 3 H+ + 8-Oxogeranial <=> NADH + methyl 8-formyloctanoate (rxn36643, EC 1.2.1.5)